RHEA:80407: (2E,6E)-farnesyl diphosphate + H2O = gamma-eudesmol + diphosphate

Left side:
- (2E,6E)-farnesyl diphosphate [2-trans,6-trans-farnesyl diphosphate(3−)]: CHEBI:175763; formula C15H25O7P2, charge -3; SMILES CC(C)=CCC/C(C)=C/CC/C(C)=C/COP(=O)([O-])OP(=O)([O-])[O-]
- H2O [water]: CHEBI:15377; formula H2O, charge 0; SMILES O
Right side:
- gamma-eudesmol [γ-eudesmol]: CHEBI:62513; formula C15H26O, charge 0; SMILES CC1=C2C[C@H](C(C)(C)O)CC[C@@]2(C)CCC1
- diphosphate [diphosphate(3−)]: CHEBI:33019; formula HO7P2, charge -3; SMILES O=P([O-])([O-])OP(=O)([O-])O
Reaction SMILES (left to right): CC(C)=CCC/C(C)=C/CC/C(C)=C/COP(=O)([O-])OP(=O)([O-])[O-].[H]O[H]>>CC1=C2C[C@H](C(C)(C)O)CC[C@@]2(C)CCC1.O=P([O-])([O-])OP(=O)([O-])O
Status: approved, chemically balanced.

Enzymes curated in Swiss-Prot (1 proteins, 1 organisms):
- Cannabis sativa (Hemp) (Marijuana): TPS8FN, Valencene synthase TPS8FN (A0A1V0QSF3; physiological direction left-to-right; experimental; PMID:28355238)

Literature: PMID:28355238
